Data on one enzyme class from the literature (BRENDA) (part 5 of 18)
Reaction: release of a C-terminal dipeptide, oligopeptide-/-Xaa-Yaa, when Xaa is not Pro, and Yaa is neither Asp nor Glu. Thus, conversion of angiotensin I to angiotensin II, with increase in vasoconstrictor activity, but no action on angiotensin II
Ki in Homo sapiens: 0.0026 mM for N-[(2S)-3-methyl-2-sulfanylpentanoyl]-O-[4-(trifluoromethyl)benzyl]-L-tyrosine (pH 7.5, angiotensin-converting enzyme) [Deaton 2008a]; 0.004 mM for O-(4-fluorobenzyl)-N-[(2S)-3-methyl-2-sulfanylpentanoyl]-L-tyrosine (pH 7.5, angiotensin-converting enzyme) [Deaton 2008a]; 0.005 mM for N-[(2S)-3-methyl-2-sulfanylpentanoyl]-2-phenoxy-L-phenylalanine (pH 7.5, angiotensin-converting enzyme) [Deaton 2008a]; 0.02 mM for (2S)-3-biphenyl-2-yl-2-[[(2S)-3-methyl-2-sulfanylpentanoyl]amino]propanoic acid (pH 7.5, angiotensin-converting enzyme) [Deaton 2008a]; 0.025 mM for O-[3,5-bis(trifluoromethyl)benzyl]-N-[(2S)-3-methyl-2-sulfanylpentanoyl]-L-tyrosine (pH 7.5, angiotensin-converting enzyme) [Deaton 2008a]; 0.0000014 mM for O-benzyl-N-[(2S)-3-methyl-2-sulfanylpentanoyl]-L-tyrosine (pH 7.5, angiotensin-converting enzyme 2) [Deaton 2008b]; 0.0000014 mM for (2S)-3-biphenyl-4-yl-2-[[(2S)-2-mercaptobutanoyl]amino]propanoic acid (pH 7.5, angiotensin-converting enzyme 2) [Deaton 2008b]; 0.0000015 mM for (2S)-3-biphenyl-2-yl-2-[[(2S)-3-methyl-2-sulfanylpentanoyl]amino]propanoic acid (pH 7.5, angiotensin-converting enzyme 2) [Deaton 2008b]; 0.0000015 mM for (2S)-3-biphenyl-3-yl-2-[[(2S)-3-methyl-2-sulfanylpentanoyl]amino]propanoic acid (pH 7.5, angiotensin-converting enzyme 2) [Deaton 2008b]; 0.0000016 mM for N-[(2S)-3-methyl-2-sulfanylpentanoyl]-2-phenoxy-L-phenylalanine (pH 7.5, angiotensin-converting enzyme 2) [Deaton 2008b]; 0.0000018 mM for (2S)-2-[[(2S)-2-mercapto-3-methylpentanoyl]amino]-3-(2-naphthyl)propanoic acid (pH 7.5, angiotensin-converting enzyme 2) [Deaton 2008b]; 0.0000018 mM for N-[(2S)-3-methyl-2-sulfanylpentanoyl]-O-phenyl-L-tyrosine (pH 7.5, angiotensin-converting enzyme 2) [Deaton 2008b]; 0.0000024 mM for N-[(2S)-3-methyl-2-sulfanylpentanoyl]-3-phenoxy-L-phenylalanine (pH 7.5, angiotensin-converting enzyme 2) [Deaton 2008b]; 0.0000032 mM for O-benzyl-N-[(2S)-3-methyl-2-sulfanylpentanoyl]-L-tyrosine (pH 7.5, angiotensin-converting enzyme) [Deaton 2008b]; 0.0000069 mM for (2S)-3-biphenyl-4-yl-2-[[(2S)-2-mercaptopropanoyl]amino]propanoic acid (pH 7.5, angiotensin-converting enzyme 2) [Deaton 2008b]; 0.0000071 mM for O-(4-fluorobenzyl)-N-[(2S)-3-methyl-2-sulfanylpentanoyl]-L-tyrosine (pH 7.5, angiotensin-converting enzyme 2) [Deaton 2008b]; 0.0000086 mM for (2S)-3-biphenyl-4-yl-2-[[(2S)-2-mercaptobutanoyl]amino]propanoic acid (pH 7.5, angiotensin-converting enzyme) [Deaton 2008b]; 0.0000093 mM for (2S)-2-[[(2S)-2-mercapto-3-methylpentanoyl]amino]-3-(2-naphthyl)propanoic acid (pH 7.5, angiotensin-converting enzyme) [Deaton 2008b]
Ki in Homo sapiens: 0.000016 mM for (2S)-3-biphenyl-4-yl-2-[(mercaptoacetyl)amino]propanoic acid (pH 7.5, angiotensin-converting enzyme) [Deaton 2008b]; 0.000021 mM for (2S)-3-biphenyl-4-yl-2-[[(2S)-2-mercaptopropanoyl]amino]propanoic acid (pH 7.5, angiotensin-converting enzyme) [Deaton 2008b]; 0.00003 mM for (2S)-3-biphenyl-4-yl-2-[[(2S)-3-methyl-2-sulfanylpentanoyl]amino]propanoic acid (pH 7.5, angiotensin-converting enzyme) [Deaton 2008b]; 0.000065 mM for 2-(benzyloxy)-N-[(2S)-3-methyl-2-sulfanylpentanoyl]-L-phenylalanine (pH, angiotensin-converting enzyme 2) [Deaton 2008b]; 0.000084 mM for 3-(benzyloxy)-N-[(2S)-3-methyl-2-sulfanylpentanoyl]-L-phenylalanine (pH 7.5, angiotensin-converting enzyme 2) [Deaton 2008b]; 0.000086 mM for (2S)-3-biphenyl-4-yl-2-[[(2S)-3-methyl-2-sulfanylpentanoyl]amino]propanoic acid (pH 7.5, angiotensin-converting enzyme 2) [Deaton 2008b]; 0.000093 mM for N-[(2S)-3-methyl-2-sulfanylpentanoyl]-O-[4-(trifluoromethyl)benzyl]-L-tyrosine (pH 7.5, angiotensin-converting enzyme) [Deaton 2008b]; 0.0002 mM for (2S)-3-biphenyl-2-yl-2-[[(2S)-3-methyl-2-sulfanylpentanoyl]amino]propanoic acid (pH 7.5, angiotensin-converting enzyme) [Deaton 2008b]; 0.0002 mM for N-[(2S)-3-methyl-2-sulfanylpentanoyl]-2-phenoxy-L-phenylalanine (pH 7.5, angiotensin-converting enzyme) [Deaton 2008b]; 0.00021 mM for O-(3,4-difluorobenzyl)-N-[(2S)-3-methyl-2-sulfanylpentanoyl]-L-tyrosine (pH 7.5, angiotensin-converting enzyme) [Deaton 2008b]; 0.00032 mM for (2S)-3-biphenyl-4-yl-2-[(mercaptoacetyl)amino]propanoic acid (pH 7.5, angiotensin-converting enzyme 2) [Deaton 2008b]; 0.00042 mM for O-(2,4-difluorobenzyl)-N-[(2S)-3-methyl-2-sulfanylpentanoyl]-L-tyrosine (pH 7.5, angiotensin-converting enzyme 2) [Deaton 2008b]; 0.00049 mM for (2S)-3-biphenyl-3-yl-2-[[(2S)-3-methyl-2-sulfanylpentanoyl]amino]propanoic acid (pH 7.5, angiotensin-converting enzyme) [Deaton 2008b]; 0.00052 mM for [[(2S)-2-mercapto-3-methylpentanoyl]amino]acetic acid (pH 7.5, angiotensin-converting enzyme) [Deaton 2008b]; 0.00055 mM for O-(3,4-difluorobenzyl)-N-[(2S)-3-methyl-2-sulfanylpentanoyl]-L-tyrosine (pH 7.5, angiotensin-converting enzyme 2) [Deaton 2008b]; 0.00062 mM for N-[(2S)-3-methyl-2-sulfanylpentanoyl]-3-phenoxy-L-phenylalanine (pH 7.5, angiotensin-converting enzyme) [Deaton 2008b]; 0.0007 mM for N-[(2S)-3-methyl-2-sulfanylpentanoyl]-O-phenyl-L-tyrosine (pH 7.5, angiotensin-converting enzyme) [Deaton 2008b]; 0.00084 mM for O-(2,4-difluorobenzyl)-N-[(2S)-3-methyl-2-sulfanylpentanoyl]-L-tyrosine (pH 7.5, angiotensin-converting enzyme) [Deaton 2008b]
Ki in Homo sapiens: 0.00086 mM for N-[(2S)-3-methyl-2-sulfanylpentanoyl]-O-[4-(trifluoromethyl)benzyl]-L-tyrosine (pH 7.5, angiotensin-converting enzyme 2) [Deaton 2008b]; 0.0014 mM for [[(2S)-2-mercapto-3-methylpentanoyl]amino]acetic acid (pH 7.5, angiotensin-converting enzyme 2) [Deaton 2008b]; 0.0023 mM for (2S)-3-biphenyl-4-yl-2-[(2-mercapto-2-methylpropanoyl)amino]propanoic acid (pH 7.5, angiotensin-converting enzyme 2) [Deaton 2008b]; 0.0027 mM for O-(4-fluorobenzyl)-N-[(2S)-3-methyl-2-sulfanylpentanoyl]-L-tyrosine (pH 7.5, angiotensin-converting enzymepotent and long-acting DPP-IV inhibitor and effective with single daily dosing) [Deaton 2008b]; 0.0034 mM for (2S)-3-biphenyl-4-yl-2-[(2-mercapto-2-methylpropanoyl)amino]propanoic acid (pH 7.5, angiotensin-converting enzyme) [Deaton 2008b]; 0.013 mM for 2-(benzyloxy)-N-[(2S)-3-methyl-2-sulfanylpentanoyl]-L-phenylalanine (pH, angiotensin-converting enzyme) [Deaton 2008b]; 0.00000035 mM for quinaprilat [Ceconi 2007b]; 0.00000057 mM for trandolaprilat [Ceconi 2007b]; 0.00000076 mM for ramiprilat [Ceconi 2007b]; 0.00000105 mM for perindoprilat [Ceconi 2007b]; 0.000001278 mM for bradykinin [Ceconi 2007b]; 0.00000194 mM for enalaprilat [Ceconi 2007b]; 0.000002747 mM for angiotensin I [Ceconi 2007b]; 0.000064 mM for (5S)-5-[(N-benzoyl)amino]-4-oxo-6-phenylhexanoyl-L-tryptophan (mutant enzyme V379S, in 50 mM HEPES buffer (pH 6.8) containing 200 mM NaCl, and 0.01 mM ZnCl2, at 25°C) [Watermeyer 2008]; 0.00024 mM for (5S)-5-[(N-benzoyl)amino]-4-oxo-6-phenylhexanoyl-L-tryptophan (mutant enzyme E304R, in 50 mM HEPES buffer (pH 6.8) containing 200 mM NaCl, and 0.01 mM ZnCl2, at 25°C) [Watermeyer 2008]; 0.000497 mM for (5S)-5-[(N-benzoyl)amino]-4-oxo-6-phenylhexanoyl-L-tryptophan (mutant enzyme S516N, in 50 mM HEPES buffer (pH 6.8) containing 200 mM NaCl, and 0.01 mM ZnCl2, at 25°C) [Watermeyer 2008]; 0.000618 mM for (5S)-5-[(N-benzoyl)amino]-4-oxo-6-phenylhexanoyl-L-tryptophan (mutant enzyme D543E, in 50 mM HEPES buffer (pH 6.8) containing 200 mM NaCl, and 0.01 mM ZnCl2, at 25°C) [Watermeyer 2008]; 0.000679 mM for (5S)-5-[(N-benzoyl)amino]-4-oxo-6-phenylhexanoyl-L-tryptophan (wild type enzyme, in 50 mM HEPES buffer (pH 6.8) containing 200 mM NaCl, and 0.01 mM ZnCl2, at 25°C) [Watermeyer 2008]; 0.00081 mM for (5S)-5-[(N-benzoyl)amino]-4-oxo-6-phenylhexanoyl-L-phenylalanine (mutant enzyme V379S, in 50 mM HEPES buffer (pH 6.8) containing 200 mM NaCl, and 0.01 mM ZnCl2, at 25°C) [Watermeyer 2008]; 0.00083 mM for (5S)-5-[(N-benzoyl)amino]-4-oxo-6-phenylhexanoyl-L-phenylalanine (wild type enzyme, in 50 mM HEPES buffer (pH 6.8) containing 200 mM NaCl, and 0.01 mM ZnCl2, at 25°C) [Watermeyer 2008]
Ki in Homo sapiens: 0.00087 mM for (5S)-5-[(N-benzoyl)amino]-4-oxo-6-phenylhexanoyl-L-tryptophan (mutant enzyme V379S/V380T, in 50 mM HEPES buffer (pH 6.8) containing 200 mM NaCl, and 0.01 mM ZnCl2, at 25°C) [Watermeyer 2008]; 0.00087 mM for (5S)-5-[(N-benzoyl)amino]-4-oxo-6-phenylhexanoyl-L-tryptophan (mutant enzyme V380T, in 50 mM HEPES buffer (pH 6.8) containing 200 mM NaCl, and 0.01 mM ZnCl2, at 25°C) [Watermeyer 2008]; 0.00092 mM for (5S)-5-[(N-benzoyl)amino]-4-oxo-6-phenylhexanoyl-L-tryptophan (mutant enzyme T282S, in 50 mM HEPES buffer (pH 6.8) containing 200 mM NaCl, and 0.01 mM ZnCl2, at 25°C) [Watermeyer 2008]; 0.0019 mM for (5S)-5-[(N-benzoyl)amino]-4-oxo-6-phenylhexanoyl-L-phenylalanine (mutant enzyme V380T, in 50 mM HEPES buffer (pH 6.8) containing 200 mM NaCl, and 0.01 mM ZnCl2, at 25°C) [Watermeyer 2008]; 0.00233 mM for (5S)-5-[(N-benzoyl)amino]-4-oxo-6-phenylhexanoyl-L-tryptophan (mutant enzyme E376D, in 50 mM HEPES buffer (pH 6.8) containing 200 mM NaCl, and 0.01 mM ZnCl2, at 25°C) [Watermeyer 2008]; 0.0024 mM for (5S)-5-[(N-benzoyl)amino]-4-oxo-6-phenylhexanoyl-L-phenylalanine (mutant enzyme E376D, in 50 mM HEPES buffer (pH 6.8) containing 200 mM NaCl, and 0.01 mM ZnCl2, at 25°C) [Watermeyer 2008]; 0.0039 mM for (5S)-5-[(N-benzoyl)amino]-4-oxo-6-phenylhexanoyl-L-phenylalanine (mutant enzyme F391Y, in 50 mM HEPES buffer (pH 6.8) containing 200 mM NaCl, and 0.01 mM ZnCl2, at 25°C) [Watermeyer 2008]; 0.00475 mM for (5S)-5-[(N-benzoyl)amino]-4-oxo-6-phenylhexanoyl-L-tryptophan (mutant enzyme F391Y, in 50 mM HEPES buffer (pH 6.8) containing 200 mM NaCl, and 0.01 mM ZnCl2, at 25°C) [Watermeyer 2008]; 0.00974 mM for (5S)-5-[(N-benzoyl)amino]-4-oxo-6-phenylhexanoyl-L-tryptophan (mutant enzyme V518T, in 50 mM HEPES buffer (pH 6.8) containing 200 mM NaCl, and 0.01 mM ZnCl2, at 25°C) [Watermeyer 2008]; 0.0181 mM for (5S)-5-[(N-benzoyl)amino]-4-oxo-6-phenylhexanoyl-L-phenylalanine (mutant enzyme V518T, in 50 mM HEPES buffer (pH 6.8) containing 200 mM NaCl, and 0.01 mM ZnCl2, at 25°C) [Watermeyer 2008]; inhibition kinetics of point exchange mutants with lisinopril and lisW-S, the mutants show highly decreased Ki for inhibitor lisW-S with their N-domain, overview [Watermeyer 2010]; 0.0000012 mM for lisinopril (pH 6.8, 25°C, recombinant testis ACE C-domain) [Watermeyer 2010]; 0.0000048 mM for lisinopril (pH 6.8, 25°C, recombinant testis ACE N-domain) [Watermeyer 2010]; 0.0000066 mM for lisW-S (pH 6.8, 25°C, recombinant testis ACE C-domain) [Watermeyer 2010]
Ki in Homo sapiens: 0.0017 mM for lisW-S (pH 6.8, 25°C, recombinant testis ACE N-domain) [Watermeyer 2010]; 0.0000004 mM for (2S)-2-((3-[hydroxyl(2-phenyl-(1R)-1([(benzyloxy)carbonyl]amino)ethyl)phosphinyl]-(2R)-2-[(3-phenylisoxazol-5-yl)methyl]-1-oxopropyl)amino)-3-phenyl propanoic acid (pH and temperature not specified in the publication) [Jullien 2010]; 0.00000065 mM for (2S)-2-((3-[hydroxyl(2-phenyl-(1R)-1-([(benzyloxy)carbonyl]-amino)ethyl)phosphinyl]-(2R)-2-[(3-phenylisoxazol-5-yl)methyl]-1-oxopropyl)amino)-3-(4-hydroxy-phenyl) propanoic acid (pH and temperature not specified in the publication) [Jullien 2010]; 0.0000014 mM for (2S)-2-((3-[hydroxyl(2-phenyl-(1R)-1-([(benzyloxy)carbonyl]-amino)ethyl)phosphinyl]-(2R)-2-[(3-phenylisoxazol-5-yl)methyl]-1-oxopropyl)amino) 1H-Indole-3-propanoic acid (pH and temperature not specified in the publication) [Jullien 2010]; 0.0000038 mM for (2S)-2-((3-[hydroxyl(2-phenyl-(1R)-1-([(benzyloxy)carbonyl]-amino)ethyl)phosphinyl]-(2S)-2-[(3-phenylisoxazol-5-yl)methyl]-1-oxopropyl)amino)-3-(4-hydroxy-phenyl) propanoic acid (pH and temperature not specified in the publication) [Jullien 2010]; 0.000005 mM for N-[3-{[(1R)-1-{[(benzyloxy)carbonyl]amino}-2-phenylethyl](hydroxy)phosphoryl}-2-(biphenyl-4-ylmethyl)propanoyl]-L-tryptophan (pH and temperature not specified in the publication) [Jullien 2010]; 0.000012 mM for (2S)-2-((3-[hydroxyl(2-phenyl-(1R)-1-([(benzyloxy)carbonyl]-amino)ethyl)phosphinyl]-(2S)-2-[(3-phenylisoxazol-5-yl)methyl]-1-oxopropyl)amino) 1H-indole-3-propanoic acid (pH and temperature not specified in the publication) [Jullien 2010]; 0.000013 mM for N-(3-{[(1R)-1-{[(benzyloxy)carbonyl]amino}-2-phenylethyl](hydroxy)phosphoryl}-2-{[3-(biphenyl-4-yl)-4,5-dihydro-1,2-oxazol-5-yl]methyl}propanoyl)-L-tryptophan (pH and temperature not specified in the publication) [Jullien 2010]; 0.000016 mM for (2S)-2-([3-(1,1'-biphenyl)-2-([hydroxyl(2-phenyl-(1R)-1-([(benzyloxy)carbonyl]amino)ethyl)phosphinyl]methyl)-1-oxopropyl]-amino) 1H-indole-3-propanoic acid (pH and temperature not specified in the publication) [Jullien 2010]; 0.00002 mM for N-{(2S)-3-{[(1R)-1-{[(benzyloxy)carbonyl]amino}-2-phenylethyl](hydroxy)phosphoryl}-2-[(3-phenyl-1,2-oxazol-5-yl)methyl]propanoyl}-L-tryptophan (pH and temperature not specified in the publication) [Jullien 2010]; 0.000025 mM for (2S)-2-([3-(3'-[1,1'-biphenyl]-4''-yl-4',5'-dihydro-5'-isoxazolyl)-2-([hydroxyl(2-phenyl-(1R)-1-([(benzyloxy)carbonyl]amino)ethyl)-phosphinyl]methyl)-1-oxopropyl]amino) 1H-indole-3-propanoic acid (pH and temperature not specified in the publication) [Jullien 2010]
Ki in Homo sapiens: 0.000036 mM for N-{(2R)-3-{[(1R)-1-{[(benzyloxy)carbonyl]amino}-2-phenylethyl](hydroxy)phosphoryl}-2-[(3-phenyl-1,2-oxazol-5-yl)methyl]propanoyl}-L-tyrosine (pH and temperature not specified in the publication) [Jullien 2010]; 0.0000001 mM for lisinopril [Jimsheena 2010]; 0.0027 mM for Ile-Lys-Pro [Jimsheena 2010]; 0.0072 mM for Ile-Glu-Pro [Jimsheena 2010]; 0.0085 mM for Ile-Lys-Trp [Jimsheena 2010]; 0.013 mM for Ile-Lys-Tyr [Jimsheena 2010]; 0.055 mM for Ile-Glu-Trp [Jimsheena 2010]; 0.0835 mM for Ile-Glu-Tyr [Jimsheena 2010]; 0.00000041 mM for (2S)-2-((3-[hydroxyl (2-phenyl-(1R)-1-([(benzyloxy) carbonyl]-amino)ethyl)phosphinyl]-2-[(3-phenylisoxazol-5-yl)methyl]-1-oxopropyl)amino)-3-(4-hydroxy-phenyl) propanoic acid (C-catalytic domain of ACE, pH 7.5, temperature not specified in the publication) [Masuyer 2014]; 0.00000061 mM for (2R)-2-((3-[hydroxyl (2-phenyl-(1R)-1-([(benzyloxy) carbonyl]-amino)ethyl)phosphinyl]-2-[(3-phenylisoxazol-5-yl)methyl]-1-oxopropyl)amino)-3-(4-hydroxy-phenyl) propanoic acid (C-catalytic domain of ACE, pH 7.5, temperature not specified in the publication) [Masuyer 2014]; 0.0000001 mM for lisinopril (with Abz-LFK(Dnp)-OH (C-domain), pH 7.4, 37°C) [Hocharoen 2013]; 0.00000012 mM for [Co-NTA]0-lisinopril (with Abz-LFK(Dnp)-OH (C-domain), pH 7.4, 37°C) [Hocharoen 2013]; 0.00000024 mM for [Fe-NTA]1+-lisinopril (with Abz-LFK(Dnp)-OH (C-domain), pH 7.4, 37°C) [Hocharoen 2013]; 0.00000026 mM for [Ni-NTA]0-lisinopril (with Abz-LFK(Dnp)-OH (C-domain), pH 7.4, 37°C) [Hocharoen 2013]; 0.00000031 mM for [NTA]2-lisinopril (with Abz-LFK(Dnp)-OH (C-domain), pH 7.4, 37°C) [Hocharoen 2013]; 0.00000033 mM for [Cu-NTA]0-lisinopril (with Abz-LFK(Dnp)-OH (C-domain), pH 7.4, 37°C) [Hocharoen 2013]; 0.000001 mM for lisinopril (with Abz-SDK(Dnp)P-OH (N-domain), pH 7.4, 37°C) [Hocharoen 2013]; 0.000008 mM for [CB-TE2A]1--lisinopril (with Abz-LFK(Dnp)-OH (C-domain), pH 7.4, 37°C) [Hocharoen 2013]; 0.000014 mM for [Cu-CB-TE2A]1+-lisinopril (with Abz-LFK(Dnp)-OH (C-domain), pH 7.4, 37°C) [Hocharoen 2013]; 0.000015 mM for [Fe-CB-TE2A]2+-lisinopril (with Abz-LFK(Dnp)-OH (C-domain), pH 7.4, 37°C) [Hocharoen 2013]; 0.000016 mM for [Fe-EDTA]0-lisinopril (with Abz-LFK(Dnp)-OH (C-domain), pH 7.4, 37°C) [Hocharoen 2013]; 0.000017 mM for [Ni-CB-TE2A]1+-lisinopril (with Abz-LFK(Dnp)-OH (C-domain), pH 7.4, 37°C) [Hocharoen 2013]; 0.000018 mM for [CB-TE2A]1--lisinopril (with Abz-SDK(Dnp)P-OH (N-domain), pH 7.4, 37°C) [Hocharoen 2013]; 0.000023 mM for [Ni-CB-TE2A]1+-lisinopril (with Abz-SDK(Dnp)P-OH (N-domain), pH 7.4, 37°C) [Hocharoen 2013]
Ki in Homo sapiens: 0.000027 mM for [Co-GGH]0-lisinopril (with Abz-LFK(Dnp)-OH (C-domain), pH 7.4, 37°C) [Hocharoen 2013]; 0.000028 mM for [Cu-CB-TE2A]1+-lisinopril (with Abz-SDK(Dnp)P-OH (N-domain), pH 7.4, 37°C) [Hocharoen 2013]; 0.000029 mM for [GGH]1+-lisinopril (with Abz-LFK(Dnp)-OH (C-domain), pH 7.4, 37°C) [Hocharoen 2013]; 0.000033 mM for [Ni-NTA]0-lisinopril (with Abz-SDK(Dnp)P-OH (N-domain), pH 7.4, 37°C) [Hocharoen 2013]; 0.000035 mM for [Fe-NTA]1+-lisinopril (with Abz-SDK(Dnp)P-OH (N-domain), pH 7.4, 37°C) [Hocharoen 2013]; 0.000038 mM for [Cu-NTA]0-lisinopril (with Abz-SDK(Dnp)P-OH (N-domain), pH 7.4, 37°C) [Hocharoen 2013]; 0.00004 mM for [Co-NTA]0-lisinopril (with Abz-SDK(Dnp)P-OH (N-domain), pH 7.4, 37°C) [Hocharoen 2013]; 0.000057 mM for [NTA]2-lisinopril (with Abz-SDK(Dnp)P-OH (N-domain), pH 7.4, 37°C) [Hocharoen 2013]; 0.0001 mM for [Cu-GGH]0-lisinopril (with Abz-LFK(Dnp)-OH (C-domain), pH 7.4, 37°C) [Hocharoen 2013]; 0.000102 mM for [GGH]1+-lisinopril (with Abz-SDK(Dnp)P-OH (N-domain), pH 7.4, 37°C) [Hocharoen 2013]; 0.00011 mM for [Ni-GGH]0-lisinopril (with Abz-LFK(Dnp)-OH (C-domain), pH 7.4, 37°C) [Hocharoen 2013]; 0.00014 mM for [EDTA]3-lisinopril (with Abz-LFK(Dnp)-OH (C-domain), pH 7.4, 37°C) [Hocharoen 2013]; 0.00015 mM for [Fe-EDTA]0-lisinopril (with Abz-SDK(Dnp)P-OH (N-domain), pH 7.4, 37°C) [Hocharoen 2013]; 0.000189 mM for [Co-GGH]0-lisinopril (with Abz-SDK(Dnp)P-OH (N-domain), pH 7.4, 37°C) [Hocharoen 2013]; 0.00023 mM for [Cu-EDTA]1--lisinopril (with Abz-LFK(Dnp)-OH (C-domain), pH 7.4, 37°C) [Hocharoen 2013]; 0.00029 mM for [Cu-DOTA]1--lisinopril (with Abz-LFK(Dnp)-OH (C-domain), pH 7.4, 37°C) [Hocharoen 2013]; 0.0003 mM for [Co-DOTA]1--lisinopril (with Abz-LFK(Dnp)-OH (C-domain), pH 7.4, 37°C) [Hocharoen 2013]; 0.00034 mM for [DOTA]1--lisinopril (with Abz-LFK(Dnp)-OH (C-domain), pH 7.4, 37°C) [Hocharoen 2013]; 0.00041 mM for [Co-EDTA]1--lisinopril (with Abz-LFK(Dnp)-OH (C-domain), pH 7.4, 37°C) [Hocharoen 2013]; 0.00042 mM for [Fe-DOTA]0-lisinopril (with Abz-LFK(Dnp)-OH (C-domain), pH 7.4, 37°C) [Hocharoen 2013]; 0.00045 mM for [Ni-DOTA]1--lisinopril (with Abz-LFK(Dnp)-OH (C-domain), pH 7.4, 37°C) [Hocharoen 2013]; 0.00049 mM for [Ni-EDTA]1--lisinopril (with Abz-LFK(Dnp)-OH (C-domain), pH 7.4, 37°C) [Hocharoen 2013]; 0.00054 mM for [Fe-CB-TE2A]2+-lisinopril (with Abz-SDK(Dnp)P-OH (N-domain), pH 7.4, 37°C) [Hocharoen 2013]; 0.00058 mM for [EDTA]3-lisinopril (with Abz-SDK(Dnp)P-OH (N-domain), pH 7.4, 37°C) [Hocharoen 2013]; 0.001 mM for [Ni-GGH]0-lisinopril (with Abz-SDK(Dnp)P-OH (N-domain), pH 7.4, 37°C) [Hocharoen 2013]
Ki in Homo sapiens: 0.0017 mM for [Cu-EDTA]1--lisinopril (with Abz-SDK(Dnp)P-OH (N-domain), pH 7.4, 37°C) [Hocharoen 2013]; 0.0018 mM for [Cu-DOTA]1--lisinopril (with Abz-SDK(Dnp)P-OH (N-domain), pH 7.4, 37°C) [Hocharoen 2013]; 0.0019 mM for [Cu-GGH]0-lisinopril (with Abz-SDK(Dnp)P-OH (N-domain), pH 7.4, 37°C) [Hocharoen 2013]; 0.0021 mM for [Fe-DOTA]0-lisinopril (with Abz-SDK(Dnp)P-OH (N-domain), pH 7.4, 37°C) [Hocharoen 2013]; 0.0022 mM for [DOTA]1--lisinopril (with Abz-SDK(Dnp)P-OH (N-domain), pH 7.4, 37°C) [Hocharoen 2013]; 0.0023 mM for [Co-DOTA]1--lisinopril (with Abz-SDK(Dnp)P-OH (N-domain), pH 7.4, 37°C) [Hocharoen 2013]; 0.0026 mM for [Ni-EDTA]1--lisinopril (with Abz-SDK(Dnp)P-OH (N-domain), pH 7.4, 37°C) [Hocharoen 2013]; 0.0026 mM for [Ni-DOTA]1--lisinopril (with Abz-SDK(Dnp)P-OH (N-domain), pH 7.4, 37°C) [Hocharoen 2013]; 0.0027 mM for [Co-EDTA]1--lisinopril (with Abz-SDK(Dnp)P-OH (N-domain), pH 7.4, 37°C) [Hocharoen 2013]; 0.004 mM for angiotensin II (C-terminal domain of sACE, pH 7.5, temperature not specified in the publication) [Masuyer 2012]; 0.076 mM for angiotensin II (N-terminal domain of sACE, pH 7.5, temperature not specified in the publication) [Masuyer 2012]
IC50 in Homo sapiens: 0.0024 mM for LKPNM [Murray 2007]; 0.005 mM for Ile-Pro-Pro [Murray 2007]; 0.0122 mM for Val-Tyr [Murray 2007]; 0.00001 mM for captopril [Zou 2007]; 0.00038 mM for Leu-Arg-Ile-Pro-Val-Ala (pH and temperature not specified in the publication) [Guang 2009b]; 0.00046 mM for Val-Phe-Pro-Tyr (pH and temperature not specified in the publication) [Guang 2009b]; 0.00048 mM for Asp-Leu-Pro (pH and temperature not specified in the publication) [Guang 2009b]; 0.00048 mM for Ile-Val-Tyr (pH and temperature not specified in the publication) [Guang 2009b]; 0.0006 mM for Met-Arg-Trp (pH and temperature not specified in the publication) [Guang 2009b]; 0.00072 mM for Asp-Tyr-Val-Gly-Asn (pH and temperature not specified in the publication) [Guang 2009b]; 0.00074 mM for Gly-Gly-Val-Ile-Pro-Asn (pH and temperature not specified in the publication) [Guang 2009b]; 0.00086 mM for Thr-Tyr-Leu-Gly-Ser (pH and temperature not specified in the publication) [Guang 2009b]; 0.00169 mM for Val-Leu-Ile-Val-Pro (pH and temperature not specified in the publication) [Guang 2009b]; 0.0017 mM for Ala-Pro-Gly-Ala-Gly-Val-Tyr (pH and temperature not specified in the publication) [Guang 2009b]; 0.002 mM for Thr-Val-Pro-Tyr (pH and temperature not specified in the publication) [Guang 2009b]; 0.0021 mM for Ile-Tyr (pH and temperature not specified in the publication) [Guang 2009b]; 0.0021 mM for Met-Arg-Trp-Arg-Asp (pH and temperature not specified in the publication) [Guang 2009b]; 0.0022 mM for His-His-Leu (pH and temperature not specified in the publication) [Guang 2009b]; 0.0022 mM for Thr-Val-Val-Pro-Gly (pH and temperature not specified in the publication) [Guang 2009b]; 0.0027 mM for Ala-Pro-Gly-Ala-Gly-Val-Tyr (pH and temperature not specified in the publication) [Guang 2009b]; 0.0034 mM for Asp-Ile-Gly-Tyr-Tyr (pH and temperature not specified in the publication) [Guang 2009b]; 0.00374 mM for Phe-Tyr (pH and temperature not specified in the publication) [Guang 2009b]; 0.004 mM for Tyr-Gln-Tyr (pH and temperature not specified in the publication) [Guang 2009b]; 0.0042 mM for Ile-Ala-Tyr-Lys-Pro-Ala-Gly (pH and temperature not specified in the publication) [Guang 2009b]; 0.00625 mM for Gly-Pro-Pro (pH and temperature not specified in the publication) [Guang 2009b]; 0.0064 mM for Leu-Tyr (pH and temperature not specified in the publication) [Guang 2009b]; 0.0069 mM for Phe-Val-Asn-Pro-Gln-Ala-Gly-Ser (pH and temperature not specified in the publication) [Guang 2009b]; 0.0092 mM for Val-Phe (pH and temperature not specified in the publication) [Guang 2009b]
IC50 in Homo sapiens: 0.0105 mM for Tyr-Pro-Lys (pH and temperature not specified in the publication) [Guang 2009b]; 0.0123 mM for Asp-Gly (pH and temperature not specified in the publication) [Guang 2009b]; 0.013 mM for Val-Lys (pH and temperature not specified in the publication) [Guang 2009b]; 0.0134 mM for Lys-Leu-Pro-Arg-Gly-Thr-Leu-Phe (pH and temperature not specified in the publication) [Guang 2009b]; 0.0136 mM for Thr-Ala-Pro-Tyr (pH and temperature not specified in the publication) [Guang 2009b]; 0.014 mM for Tyr-Leu-Ala-Gly-Asn-Gln (pH and temperature not specified in the publication) [Guang 2009b]; 0.0142 mM for Ala-Tyr (pH and temperature not specified in the publication) [Guang 2009b]; 0.0151 mM for Ala-Phe (pH and temperature not specified in the publication) [Guang 2009b]; 0.016 mM for Pro-Ser-Tyr (pH and temperature not specified in the publication) [Guang 2009b]; 0.0164 mM for Tyr-Leu (pH and temperature not specified in the publication) [Guang 2009b]; 0.0175 mM for Ile-Pro-Pro-Gly-Val-Pro-Tyr (pH and temperature not specified in the publication) [Guang 2009b]; 0.0178 mM for Thr-Phe (pH and temperature not specified in the publication) [Guang 2009b]; 0.0182 mM for Thr-Gln-Val-Tyr (pH and temperature not specified in the publication) [Guang 2009b]; 0.0183 mM for Ala-Trp-Pro-Phe (pH and temperature not specified in the publication) [Guang 2009b]; 0.021 mM for Asn-Trp-Gly-Pro-Leu-Val (pH and temperature not specified in the publication) [Guang 2009b]; 0.025 mM for Phe-Tyr (pH and temperature not specified in the publication) [Guang 2009b]; 0.0257 mM for Trp-Val-Pro-Ser-Val-Tyr (pH and temperature not specified in the publication) [Guang 2009b]; 0.0264 mM for Tyr-Tyr-Ala-Pro-Phe (pH and temperature not specified in the publication) [Guang 2009b]; 0.0265 mM for Lys-Asp-Tyr-Arg-Leu (pH and temperature not specified in the publication) [Guang 2009b]; 0.029 mM for Leu-Gly-Ile (pH and temperature not specified in the publication) [Guang 2009b]; 0.0299 mM for Trp-Leu (pH and temperature not specified in the publication) [Guang 2009b]; 0.0326 mM for Asn-Tyr (pH and temperature not specified in the publication) [Guang 2009b]; 0.033 mM for Pro-Asn-Asn-Lys-Pro-Phe-Gln (pH and temperature not specified in the publication) [Guang 2009b]; 0.037 mM for Phe-Phe-Leu (pH and temperature not specified in the publication) [Guang 2009b]; 0.039 mM for Val-Met-Asp-Lys-Pro-Gln-Gly (pH and temperature not specified in the publication) [Guang 2009b]; 0.039 mM for Ile-Thr-Phe (pH and temperature not specified in the publication) [Guang 2009b]
IC50 in Homo sapiens: 0.04 mM for Gly-Glu-Pro (pH and temperature not specified in the publication) [Guang 2009b]; 0.041 mM for captopril (pH and temperature not specified in the publication) [Guang 2009b]; 0.042 mM for Ile-Tyr-Leu-Leu (pH and temperature not specified in the publication) [Guang 2009b]; 0.044 mM for Tyr-Val-Val-Phe-Lys (pH and temperature not specified in the publication) [Guang 2009b]; 0.0448 mM for Ile-Phe-Leu (pH and temperature not specified in the publication) [Guang 2009b]; 0.046 mM for Ile-Asn-Ser-Gln (pH and temperature not specified in the publication) [Guang 2009b]; 0.0463 mM for Asn-Phe (pH and temperature not specified in the publication) [Guang 2009b]; 0.064 mM for Ile-Pro-Pro-Gly-Val-Pro-Tyr-Trp-Thr (pH and temperature not specified in the publication) [Guang 2009b]; 0.065 mM for Trp-Leu (pH and temperature not specified in the publication) [Guang 2009b]; 0.0663 mM for Ser-Tyr (pH and temperature not specified in the publication) [Guang 2009b]; 0.07 mM for Leu-Ala-Ile-pro-Val-Asn-Lys-Pro (pH and temperature not specified in the publication) [Guang 2009b]; 0.0721 mM for Gly-Tyr (pH and temperature not specified in the publication) [Guang 2009b]; 0.0763 mM for Ser-Trp-Ser-Phe (pH and temperature not specified in the publication) [Guang 2009b]; 0.0824 mM for Val-Thr-Pro-Ala-Leu-Arg (pH and temperature not specified in the publication) [Guang 2009b]; 0.083 mM for Tyr-Tyr-Ala-Pro-Phe-Asp-Gly-Ile-Leu (pH and temperature not specified in the publication) [Guang 2009b]; 0.097 mM for Val-Ile-Glu-Lys-Tyr-Pro (pH and temperature not specified in the publication) [Guang 2009b]; 0.1 mM for Ala-Tyr (pH and temperature not specified in the publication) [Guang 2009b]; 0.126 mM for Leu-Phe (pH and temperature not specified in the publication) [Guang 2009b]; 0.1302 mM for Ser-Phe (pH and temperature not specified in the publication) [Guang 2009b]; 0.153 mM for Ile-Ala (pH and temperature not specified in the publication) [Guang 2009b]; IC50 values for different parts of the milled wheat seed [Nogata 2009]; 0.00021 mM for Leu-Arg-Pro [Nogata 2009]; 0.0022 mM for Leu-Gln-Pro [Nogata 2009]; 0.0034 mM for Ile-Tyr [Nogata 2009]; 0.0038 mM for Ile-Gln-Pro [Nogata 2009]; 0.018 mM for Thr-Phe [Nogata 2009]; 0.021 mM for Val-Tyr [Nogata 2009]; 0.034 mM for MLGQTPT [Escudero 2010]; 0.0466 mM for KAPVA [Escudero 2010]; 0.2564 mM for PTPVP [Escudero 2010]; 0.549 mM for ITTNPY [Escudero 2010]; 0.9455 mM for DQVFPMNPPK [Escudero 2010]; 0.0116 mM for Ala-His-Ser-Tyr [Balti 2010]
IC50 in Homo sapiens: 0.0225 mM for Gly-Asp-Ala-Pro [Balti 2010]; 0.0372 mM for Ala-Gly-Ser-Pro [Balti 2010]; 0.0447 mM for Asp-Phe-Gly [Balti 2010]; 0.0666 mM for Ala-Val-Val [Balti 2010]; 0.0718 mM for Gly-Val-His-His-Ala [Balti 2010]; 0.0825 mM for Phe-Gly-Gly [Balti 2010]; 0.122 mM for Gly-His-Gly [Balti 2010]; 0.1534 mM for Ile-Ala-Val [Balti 2010]; 0.5279 mM for Ala-Gly-Ser [Balti 2010]; 0.672 mM for Ala-Gly-Ser-Ser [Balti 2010]; IC50 values are 0.6179-0.5860 mM per 0.1-0.4 mg/l proteinhydrolysate BCAA-rich fraction, the FPH-mix with highest Fischer ratio, mixed-type inhibition pattern, inhibition kinetics of flaxseed peptides, overview [Udenigwe 2010]; nutrient sources of ACE inhibitory peptides derived from marine organisms, enzymes used for hydrolysis, and IC50 values, overview [Wijesekara 2010]; 0.00046 mM for Val-Phe-Pro-Ser (pH 8.2, 37°C) [Darewicz 2014]; 0.00048 mM for Ile-Val-Tyr (pH 8.2, 37°C) [Darewicz 2014]; 0.0014 mM for Val-Trp (pH 8.2, 37°C) [Darewicz 2014]; 0.0021 mM for Ile-Tyr (pH 8.2, 37°C) [Darewicz 2014]; 0.0047 mM for Ile-Trp (pH 8.2, 37°C) [Darewicz 2014]; 0.0055 mM for Val-Thr-Val-Asn-Pro-Tyr-Lys-Trp-Leu-Pro (pH 8.2, 37°C) [Darewicz 2014]; 0.0058 mM for Ile-Trp-His-His-Thr (pH 8.2, 37°C) [Darewicz 2014]; 0.0071 mM for Val-Tyr (pH 8.2, 37°C) [Darewicz 2014]; 0.0098 mM for Tyr-Ala-Leu-Pro-His-Ala (pH 8.2, 37°C) [Darewicz 2014]; 0.01 mM for Ala-Leu-Pro-His-Ala (pH 8.2, 37°C) [Darewicz 2014]; 0.015 mM for Thr-Val-Tyr (pH 8.2, 37°C) [Darewicz 2014]; 0.00000021 mM for [Co-NTA]0-lisinopril (with Abz-LFK(Dnp)-OH (C-domain), pH 7.4, 37°C) [Hocharoen 2013]; 0.00000025 mM for lisinopril (with Abz-LFK(Dnp)-OH (C-domain), pH 7.4, 37°C) [Hocharoen 2013]; 0.00000044 mM for [Fe-NTA]1+-lisinopril (with Abz-LFK(Dnp)-OH (C-domain), pH 7.4, 37°C) [Hocharoen 2013]; 0.00000047 mM for [Ni-NTA]0-lisinopril (with Abz-LFK(Dnp)-OH (C-domain), pH 7.4, 37°C) [Hocharoen 2013]; 0.00000056 mM for [NTA]2-lisinopril (with Abz-LFK(Dnp)-OH (C-domain), pH 7.4, 37°C) [Hocharoen 2013]; 0.0000006 mM for [Cu-NTA]0-lisinopril (with Abz-LFK(Dnp)-OH (C-domain), pH 7.4, 37°C) [Hocharoen 2013]; 0.0000015 mM for lisinopril (with Abz-SDK(Dnp)P-OH (N-domain), pH 7.4, 37°C) [Hocharoen 2013]; 0.000014 mM for [CB-TE2A]1--lisinopril (with Abz-LFK(Dnp)-OH (C-domain), pH 7.4, 37°C) [Hocharoen 2013]; 0.000023 mM for [CB-TE2A]1--lisinopril (with Abz-SDK(Dnp)P-OH (N-domain), pH 7.4, 37°C) [Hocharoen 2013]; 0.000026 mM for [Cu-CB-TE2A]1+-lisinopril (with Abz-LFK(Dnp)-OH (C-domain), pH 7.4, 37°C) [Hocharoen 2013]
IC50 in Homo sapiens: 0.000028 mM for [Fe-CB-TE2A]2+-lisinopril (with Abz-LFK(Dnp)-OH (C-domain), pH 7.4, 37°C) [Hocharoen 2013]; 0.00003 mM for [Fe-EDTA]0-lisinopril (with Abz-LFK(Dnp)-OH (C-domain), pH 7.4, 37°C) [Hocharoen 2013]; 0.00003 mM for [Ni-CB-TE2A]1+-lisinopril (with Abz-SDK(Dnp)P-OH (N-domain), pH 7.4, 37°C) [Hocharoen 2013]; 0.000032 mM for [Ni-CB-TE2A]1+-lisinopril (with Abz-LFK(Dnp)-OH (C-domain), pH 7.4, 37°C) [Hocharoen 2013]; 0.000036 mM for [Cu-CB-TE2A]1+-lisinopril (with Abz-SDK(Dnp)P-OH (N-domain), pH 7.4, 37°C) [Hocharoen 2013]; 0.000042 mM for [Ni-NTA]0-lisinopril (with Abz-SDK(Dnp)P-OH (N-domain), pH 7.4, 37°C) [Hocharoen 2013]; 0.000044 mM for [Fe-NTA]1+-lisinopril (with Abz-SDK(Dnp)P-OH (N-domain), pH 7.4, 37°C) [Hocharoen 2013]; 0.000048 mM for [Cu-NTA]0-lisinopril (with Abz-SDK(Dnp)P-OH (N-domain), pH 7.4, 37°C) [Hocharoen 2013]; 0.00005 mM for [Co-GGH]0-lisinopril (with Abz-LFK(Dnp)-OH (C-domain), pH 7.4, 37°C) [Hocharoen 2013]; 0.000051 mM for [Co-NTA]0-lisinopril (with Abz-SDK(Dnp)P-OH (N-domain), pH 7.4, 37°C) [Hocharoen 2013]; 0.000054 mM for [GGH]1+-lisinopril (with Abz-LFK(Dnp)-OH (C-domain), pH 7.4, 37°C) [Hocharoen 2013]; 0.000073 mM for [NTA]2-lisinopril (with Abz-SDK(Dnp)P-OH (N-domain), pH 7.4, 37°C) [Hocharoen 2013]; 0.00013 mM for [GGH]1+-lisinopril (with Abz-SDK(Dnp)P-OH (N-domain), pH 7.4, 37°C) [Hocharoen 2013]; 0.00019 mM for [Cu-GGH]0-lisinopril (with Abz-LFK(Dnp)-OH (C-domain), pH 7.4, 37°C) [Hocharoen 2013]; 0.00019 mM for [Fe-EDTA]0-lisinopril (with Abz-SDK(Dnp)P-OH (N-domain), pH 7.4, 37°C) [Hocharoen 2013]; 0.00021 mM for [Ni-GGH]0-lisinopril (with Abz-LFK(Dnp)-OH (C-domain), pH 7.4, 37°C) [Hocharoen 2013]; 0.00024 mM for [Co-GGH]0-lisinopril (with Abz-SDK(Dnp)P-OH (N-domain), pH 7.4, 37°C) [Hocharoen 2013]; 0.000257 mM for [EDTA]3-lisinopril (with Abz-LFK(Dnp)-OH (C-domain), pH 7.4, 37°C) [Hocharoen 2013]; 0.00042 mM for [Cu-EDTA]1--lisinopril (with Abz-LFK(Dnp)-OH (C-domain), pH 7.4, 37°C) [Hocharoen 2013]; 0.00053 mM for [Cu-DOTA]1--lisinopril (with Abz-LFK(Dnp)-OH (C-domain), pH 7.4, 37°C) [Hocharoen 2013]; 0.00062 mM for [Co-DOTA]1--lisinopril (with Abz-LFK(Dnp)-OH (C-domain), pH 7.4, 37°C) [Hocharoen 2013]; 0.000629 mM for [DOTA]1--lisinopril (with Abz-LFK(Dnp)-OH (C-domain), pH 7.4, 37°C) [Hocharoen 2013]; 0.00069 mM for [Fe-CB-TE2A]2+-lisinopril (with Abz-SDK(Dnp)P-OH (N-domain), pH 7.4, 37°C) [Hocharoen 2013]; 0.00074 mM for [EDTA]3-lisinopril (with Abz-SDK(Dnp)P-OH (N-domain), pH 7.4, 37°C) [Hocharoen 2013]

Enzyme: EC 3.4.15.1: peptidyl-dipeptidase A.

References:
[Deaton 2008a] Deaton, D.N.; Graham, K.P.; Gross, J.W.; Miller, A.B. Thiol-based angiotensin-converting enzyme 2 inhibitors: P1 modifications for the exploration of the S1 subsite (2008), Bioorg. Med. Chem. Lett., 18, 1681-1687.
[Deaton 2008b] Deaton, D.N.; Gao, E.N.; Graham, K.P.; Gross, J.W.; Miller, A.B.; Strelow, J.M. Thiol-based angiotensin-converting enzyme 2 inhibitors: P1 modifications for the exploration of the S1 subsite (2008), Bioorg. Med. Chem. Lett., 18, 732-737.
[Murray 2007] Murray, B.A.; FitzGerald, R.J. Angiotensin converting enzyme inhibitory peptides derived from food proteins: biochemistry, bioactivity and production (2007), Curr. Pharm. Des., 13, 773-791.
[Ceconi 2007b] Ceconi, C.; Francolini, G.; Olivares, A.; Comini, L.; Bachetti, T.; Ferrari, R. Angiotensin-converting enzyme (ACE) inhibitors have different selectivity for bradykinin binding sites of human somatic ACE (2007), Eur. J. Pharmacol., 577, 1-6.
[Zou 2007] Zou, K.; Yamaguchi, H.; Akatsu, H.; Sakamoto, T.; Ko, M.; Mizoguchi, K.; Gong, J.S.; Yu, W.; Yamamoto, T.; Kosaka, K.; Yanagisawa, K.; Michikawa, M. Angiotensin-converting enzyme converts amyloid beta-protein 1-42 (Abeta(1-42)) to Abeta(1-40), and its inhibition enhances brain Abeta deposition (2007), J. Neurosci., 27, 8628-8635.
[Watermeyer 2008] Watermeyer, J.M.; Kroeger, W.L.; O'Neill, H.G.; Sewell, B.T.; Sturrock, E.D. Probing the basis of domain-dependent inhibition using novel ketone inhibitors of angiotensin-converting enzyme (2008), Biochemistry, 47, 5942-5950.
[Watermeyer 2010] Watermeyer, J.M.; Kroeger, W.L.; ONeill, H.G.; Sewell, B.T.; Sturrock, E.D. Characterization of domain-selective inhibitor binding in angiotensin-converting enzyme using a novel derivative of lisinopril (2010), Biochem. J., 428, 67-74.
[Guang 2009b] Guang, C.; Phillips, R.D. Plant food-derived angiotensin I converting enzyme inhibitory peptides (2009), J. Agric. Food Chem., 57, 5113-5120.
[Nogata 2009] Nogata, Y.; Nagamine, T.; Yanaka, M.; Ohta, H. Angiotensin I converting enzyme inhibitory peptides produced by autolysis reactions from wheat bran (2009), J. Agric. Food Chem., 57, 6618-6622.
[Escudero 2010] Escudero, E.; Sentandreu, M.A.; Arihara, K.; Toldra, F. Angiotensin I-converting enzyme inhibitory peptides generated from in vitro gastrointestinal digestion of pork meat (2010), J. Agric. Food Chem., 58, 2895-2901.
[Balti 2010] Balti, R.; Nedjar-Arroume, N.; Adje, E.Y.; Guillochon, D.; Nasri, M. Analysis of novel angiotensin I-converting enzyme inhibitory peptides from enzymatic hydrolysates of cuttlefish (Sepia officinalis) muscle proteins (2010), J. Agric. Food Chem., 58, 3840-3846.
[Udenigwe 2010] Udenigwe, C.C.; Aluko, R.E. Antioxidant and angiotensin converting enzyme-inhibitory properties of a flaxseed protein-derived high Fischer ratio peptide mixture (2010), J. Agric. Food Chem., 58, 4762-4768.
[Jullien 2010] Jullien, N.; Makritis, A.; Georgiadis, D.; Beau, F.; Yiotakis, A.; Dive, V. Phosphinic tripeptides as dual angiotensin-converting enzyme C-domain and endothelin-converting enzyme-1 inhibitors (2010), J. Med. Chem., 53, 208-220.
[Wijesekara 2010] Wijesekara, I.; Kim, S.K. Angiotensin-I-converting enzyme (ACE) inhibitors from marine resources: prospects in the pharmaceutical industry (2010), Mar. Drugs, 8, 1080-1093.
[Jimsheena 2010] Jimsheena, V.K.; Gowda, L.R. Arachin derived peptides as selective angiotensin I-converting enzyme (ACE) inhibitors: structure-activity relationship (2010), Peptides, 31, 1165-1176.
[Masuyer 2014] Masuyer, G.; Akif, M.; Czarny, B.; Beau, F.; Schwager, S.L.; Sturrock, E.D.; Isaac, R.E.; Dive, V.; Acharya, K.R. Crystal structures of highly specific phosphinic tripeptide enantiomers in complex with the angiotensin-I converting enzyme (2014), FEBS J., 281, 943-956.
[Darewicz 2014] Darewicz, M.; Borawska, J.; Vegarud, G.E.; Minkiewicz, P.; Iwaniak, A. Angiotensin I-converting enzyme (ACE) inhibitory activity and ACE inhibitory peptides of salmon (Salmo salar) protein hydrolysates obtained by human and porcine gastrointestinal enzymes (2014), Int. J. Mol. Sci., 15, 14077-14101.
[Hocharoen 2013] Hocharoen, L.; Joyner, J.C.; Cowan, J.A. N- versus C-domain selectivity of catalytic inactivation of human angiotensin converting enzyme by lisinopril-coupled transition metal chelates (2013), J. Med. Chem., 56, 9826-9836.
[Masuyer 2012] Masuyer, G.; Schwager, S.L.; Sturrock, E.D.; Isaac, R.E.; Acharya, K.R. Molecular recognition and regulation of human angiotensin-I converting enzyme (ACE) activity by natural inhibitory peptides (2012), Sci. Rep., 2, 717.